MNXR192882: reaction in the MetaNetX namespace

Reaction: myristoyl-D-asparaginyl-butan-2-aminyl-malonyl-1-aminocyclopropane-1-carboxyl-acetyl-glycine + a holo [ClbJ non-ribosomal peptide synthase] + H(+) = myristoyl-D-asparaginyl-butan-2-aminyl-malonyl-1-aminocyclopropane-1-carboxyl-acetyl-glycyl-[ClbJ non-ribosomal peptide synthase] + H2O
Mass and charge balanced.
Compounds:
- myristoyl-D-asparaginyl-butan-2-aminyl-malonyl-1-aminocyclopropane-1-carboxyl-acetyl-glycine (MNXM1132186; metacycM:CPD-22728), C33H54N5O9, charge -1, SMILES CCCCCCCCCCCCCC(=O)N[C@H](CC(N)=O)C(=O)N[C@@H](C)CCC(=O)CC(=O)NC1(C(=O)CC(=O)NCC(=O)[O-])CC1
- a holo [ClbJ non-ribosomal peptide synthase] (MNXM1134227; metacycM:ClbJ-NRPS), C14H25N3O8PS*2, charge -1, SMILES [*]N[C@@H](COP(=O)([O-])OCC(C)(C)[C@@H](O)C(=O)NCCC(=O)NCCS)C([*])=O
- H(+) (MNXM1; mnx:PROTON), H, charge 1, SMILES [H+]
- myristoyl-D-asparaginyl-butan-2-aminyl-malonyl-1-aminocyclopropane-1-carboxyl-acetyl-glycyl-[ClbJ non-ribosomal peptide synthase] (MNXM1134034; metacycM:C14-N-but-mal-Cyclo-Ac-G-ClbJ-NRPS), C47H78N8O16PS*2, charge -1, SMILES [*]N[C@@H](COP(=O)([O-])OCC(C)(C)[C@@H](O)C(=O)NCCC(=O)NCCSC(=O)CNC(=O)CC(=O)C1(NC(=O)CC(=O)CC[C@H](C)NC(=O)[C@@H](CC(N)=O)NC(=O)CCCCCCCCCCCCC)CC1)C([*])=O
- H2O (WATER; mnx:WATER), H2O, charge 0, SMILES [H]O[H]

The same reaction in each source database:
- MetaCyc RXN-21121: myristoyl-D-asparaginyl-butan-2-aminyl-malonyl-1-aminocyclopropane-1-carboxyl-acetyl-glycyl-[ClbJ non-ribosomal peptide synthase] + H2O => myristoyl-D-asparaginyl-butan-2-aminyl-malonyl-1-aminocyclopropane-1-carboxyl-acetyl-glycine + a holo [ClbJ non-ribosomal peptide synthase] + H+
